Possible Homo sapiens genes, matched automatically to the figure's text: ARNT, MIA3, VEGFA, BRCA1, EPHB2, MAPK1, MAPK3, AKT1, PTK2B, AKT2, AKT3, PIK3CA, PIK3CB, PIK3CD, PIK3CG, PIK3R3, PIK3R4, PIK3R5, PIK3R6, PIK3R1, PIK3R2

Caption: Formation of new capillaries in the existing vascular network into and inside the tumor is essential for the growth and metastasis of EC. circRNAs are involved in angiogenesis in EC. (A) circ_0000437 reduces VEGFA expression by blocking the association between ARNT and TACC3, which negatively regulates tumor angiogenesis and leads to reduced angiogenesis. (B) circ_002577 competitively binds to miR-625-5p, resulting in the upregulation of IGF1R and subsequent activation of the PI3K/Akt signaling pathway, which eventually leads to promotion of the formation of tumor blood vessels. Thick blue arrows indicate how circRNAs act. Blue lines indicate the product of the next step. Black arrows indicate causality. Dashed arrows indicate blocking. Yellow arrows indicate circRNAs acting as miRNA sponges. ARNT, aryl hydrocarbon receptor nuclear translocator; circRNA/circ, circular RNA; EC, endometrial carcinoma; HIF1-α, hypoxia-inducible factor 1-α; HRE, hypoxia response element; IGF1R, insulin-like growth factor 1 receptor; miRNA/miR, microRNA; P, phosphate group; PKB, protein kinase B; TACC3, transforming acidic coiled-coil containing protein 3; VEGFA, vascular endothelial growth factor A.
Paper: Circular RNAs in endometrial carcinoma. Shan Gao, et al. Oncol Rep. 2022 Dec;48(6):212. PMC9608256, F2
Pathway figure: Circular RNAs in endometrial carcinoma
